Pathway figure: Protective role of ethyl pyruvate in spinal cord injury by inhibiting the high mobility group box-1/toll-like receptor4/nuclear factor-kappa B signaling pathway
Paper: Protective role of ethyl pyruvate in spinal cord injury by inhibiting the high mobility group box-1/toll-like receptor4/nuclear factor-kappa B signaling pathway. Ruihua Fan, et al. Front Mol Neurosci. 2022;15:1013033. PMC9524569, F2
Text mining of the figure suggests these Homo sapiens genes: HMGB1, TLR4, MYD88, RELA, NLRP3, JAK2, STAT3

Caption: HMGB1 identification and its binding are by different receptors on the cell membrane. The pairing of TLR4 with HMGB1 activates the MyD88, which in turn activates the I-κB kinase and NF-κB pathway, and triggers the expressions of downstream factors.
